Organism: Paenarthrobacter aurescens (strain TC1)

Sub-pathway: D-xylulose 5-phosphate from L-arabinose (bacterial route)
Step 1 of 3: L-arabinose isomerase, gene araA (AAur_3711), UniProt A1RAY5, EC 5.3.1.4
  beta-L-arabinopyranose = L-ribulose [RHEA:14821]
  Cofactors: Mn(2+)
  Function: Catalyzes the conversion of L-arabinose to L-ribulose.
  Evidence for the pathway: by sequence model

Pathway: L-arabinose degradation via L-ribulose (carbohydrate degradation) in Paenarthrobacter aurescens (strain TC1).
